Reaction: tRNA(Glu) + glutamyl-tRNA synthetase <-> Enzyme-tRNA complex (SABIO-RK)

Escherichia coli: glutamate---tRNA ligase (EC 6.1.1.17), gltX (P04805). Source: A chimaeric glutamyl:glutaminyl-tRNA synthetase: implications for evolution (PMID 18817520).
  - tRNA(Glu) + glutamyl-tRNA synthetase => Enzyme-tRNA complex; Kd(tRNA(Glu)) 4.2e-08 M, concentration(tRNA(Glu)) 0 to 2e-06 M
  - glutamyl-tRNA synthetase + tRNA(Glu) => Enzyme-tRNA complex; Kd(tRNA(Glu)) 4.91e-08 M, concentration(tRNA(Glu)) 0 to 2e-06 M
Escherichia coli: glutamate---tRNA ligase (EC 6.1.1.17), gltX (P04805), glnS (P00962). Source: A chimaeric glutamyl:glutaminyl-tRNA synthetase: implications for evolution (PMID 18817520).
  - glutamyl-tRNA synthetase + tRNA(Glu) => Enzyme-tRNA complex; Kd(tRNA(Glu)) 4.9e-08 M, concentration(tRNA(Glu)) 0 to 5e-06 M